Curated chemical-gene interactions, Comparative Toxicogenomics Database
Organism: Homo sapiens

Effects on cell and tissue processes:
- the compound results in decreased apoptotic process, in T-Lymphocytes, Cells, Cultured (PMID 14978018)

Compound: SR 11217 (MeSH C088338)
